EC 1.14.15.1: camphor 5-monooxygenase (BRENDA) (part 6 of 6)
Reaction: (+)-Camphor + reduced putidaredoxin + O2 = (+)-exo-5-hydroxycamphor + oxidized putidaredoxin + H2O

Protein in Novosphingobium aromaticivorans: strain ATCC 700278D-5 [Bell 2010]; Saro_1478 (Q2G8A2) [Bell 2013, Yang 2011]
Natural substrates and products in Novosphingobium aromaticivorans: (+)-camphor + reduced ferredoxin + O2 -> (+)-exo-5-hydroxycamphor + oxidized ferredoxin + H2O [Bell 2013, Yang 2011]
Substrates and products in Novosphingobium aromaticivorans: (+)-camphor + O2 + reduced putidaredoxin -> (+)-exo-5-hydroxycamphor + oxidized putidaredoxin + H2O (CYP101D1, CYP101D2) [Bell 2010]; 2-adamantanone + O2 + reduced putidaredoxin -> 5-hydroxy-2-adamantanone + oxidized putidaredoxin + H2O (CYP101D1 and CYP101D2) [Bell 2010]; beta-ionone + O2 + reduced putidaredoxin -> 4-hydroxy-beta-ionone + oxidized putidaredoxin + H2O (CYP101C1 and CYP101B1. CYP101C1 oxidizes beta-ionone to 4-hydroxy-beta-ionone (75%) with one other, unidentified product. This latter compound is the major product of beta-ionone oxidation by CYP101B1 (90%) where 4-hydroxy-beta-ionone is the minor product (10%)) [Bell 2010]; linalool + O2 + reduced putidaredoxin -> 8-hydroxy-linalool + oxidized putidaredoxin + H2O (CYP111A2 and CYP111A1) [Bell 2010]; (+)-camphor + reduced ferredoxin + O2 -> (+)-exo-5-hydroxycamphor + oxidized ferredoxin + H2O (product: 99% 5-exo-hydroxycamphor by wild-type enzyme and 92% by Y96A mutant) [Bell 2013]; 3 2-methylpentane + 3 reduced ferreredoxin + O2 -> 2-methyl-pentan-2-ol + 2-methyl-pentan-3-ol + 2-methyl-pentan-4-ol + 3 oxidized ferredoxin (product: 52.5% 2-methyl-pentan-2-ol + 13% 2-methyl-pentan-3-ol, and 3% 2-methyl-pentan-4-ol for the wild-type enzyme, 5% + 12% + 30% for the mutant Y96A) [Bell 2013]; adamantane + reduced ferreredoxin + O2 -> 1-adamantol + 2-adamantol + oxidized ferredoxin + H2O (product: 98% 1-adamantol + 2% 2-adamantol for the wild-type enzyme, 97% + 3% for the mutant Y96A) [Bell 2013]; cyclooctane + reduced ferreredoxin + O2 -> cyclooctanol + cyclooctanone + oxidized ferredoxin + H2O (product: 99% cyclooctanol + 1% cyclooctanone for the wild-type enzyme, 97% + 3% for the mutant Y96A) [Bell 2013]; hexane + reduced ferreredoxin + O2 -> hexan-2-ol + hexan-3-ol + oxidized ferredoxin + H2O (product: 56% hexan-2-ol + 44% hexan-3-ol for the wild-type enzyme and mutant Y96A) [Bell 2013]; substrate binding and activity data for wild-type CYP101D2 and variants with different substrates, gas chromatography analysis of products, overview [Bell 2013]; (+)-camphor + reduced ferredoxin + O2 -> (+)-exo-5-hydroxycamphor + oxidized ferredoxin + H2O (substrate of CYP101D1 and CYP101D2) [Yang 2011]
Cofactors in Novosphingobium aromaticivorans: putidaredoxin [Bell 2010]; cytochrome P450 (CYP101D2 is a cytochrome P450 monooxygenase) [Bell 2013]; Ferredoxin ([2Fe-2S] ferredoxin) [Bell 2013]; heme (heme-dependent monooxygenase) [Bell 2013]; Ferredoxin (the CYP101D2 likely ferredoxin-binding site on the proximal face is largely positively charged, similar to that of CYP101D1) [Yang 2011]; heme [Yang 2011]
Metals and ions in Novosphingobium aromaticivorans: Fe2+ (heme and cytochrome P450 containing enzyme) [Bell 2013]
Function in Novosphingobium aromaticivorans: role of Tyr96 in substrate binding [Bell 2013]; both the apoenzyme and the camphor-bound enzyme of CYP101D2 have open conformations with an access channel. In the active site of the camphor-bound form, the camphor carbonyl interacts with the heme-iron-bound water. The observed open structures may be conformers of the CYP101D2 enzyme that enable the substrate to enter the buried active site via a conformational selection mechanism. Two other potential camphor-binding sites exist: one located in the access channel, flanked by the B/C and F/G loops and the I helix, and the other in a cavity on the surface of the enzyme near the F helix side of the F/G loop. The second and third binding sites may be intermediate locations of substrate entry and translocation into the active site, substrate binding structure and multi-step substrate-binding mechanism, overview [Yang 2011]
Variants in Novosphingobium aromaticivorans: L253V (site-directed mutagenesis, the mutant shows 95% reduced activity compared to the wild-type enzyme, crystal structure analysis of mutant enzyme with bound substrate) [Bell 2013]; M98F (site-directed mutagensis, the mutant shows 85% reduced activity compared to the wild-type enzyme, crystal structure analysis of mutant enzyme with bound substrate) [Bell 2013]; substitutions at Tyr96, Met98 and Leu253 in CYP101D2 analogously to closely related CYP101A1 from Pseudomonas putida, reduce both the spin state shift on camphor binding and the camphor oxidation activity [Bell 2013]; Y96A (site-directed mutagensis, the mutant shows increased affinity for hydrocarbon substrates including adamantane, cyclooctane, hexane and 2-methylpentane, the monooxygenase activity of the mutant towards alkane substrates is enhanced compared to the wild-type enzyme, crystal structure analysis of mutant enzyme with bound substrate) [Bell 2013]
pH optimum in Novosphingobium aromaticivorans: 7.4 (assay at) [Bell 2013]
Temperature optimum in Novosphingobium aromaticivorans: 30 °C (assay at) [Bell 2013]
Storage in Novosphingobium aromaticivorans: -20°C, 50 mM Tris buffer, pH 7.4, 50% v/v glycerol [Bell 2010]
Crystal structure in Novosphingobium aromaticivorans: purified recombinant His-tagged wild-type and mutant enzymes, hanging drop vapour diffusion method, mixing of 0.001 ml of 50 mg/ml protein in crystallisation buffer containing 20 mM Tris, pH 8.0, and 150 mM KCl, with 0.001 ml of reservoir solution containing 0.1 M Tris, pH 8.3, 5% v/v PEG 400, and 1.9 M ammonium sulfate, equilivration against 0.1 ml of reservoir solution, 18°C, X-ray diffraction structure determination and analysis at 2.0 A resolution [Bell 2013]; purified recombinant apoenzyme and camphor-bound enzyme of CYP101D2, hanging drop vapour diffusion method, mixing of 0.001 ml of 50 mg/ml protein in 20 mM Tris-HCl, pH 8.0, and 150 mM KCl, with 0.001 ml of reservoir solution containing 0.1 M Tris/HCl, pH 8.3, 2.1 M ammonium sulfate, and 4% v/v PEG 400, equilibration against 0.2 ml reservoir solution, 18°C, 1 week, for substrate-bound form soaking of crystals in camphor-containing solution, 18°C, 1 week-1 month, X-ray diffraction structure determination and analysis at 2.4 A and 2.2. A resolution, respectively, molecular replacement and structure modeling [Yang 2011]
Cloning in Novosphingobium aromaticivorans: ArR/Arx electron-transport chain co-expressed with the CYP enzymes in Escherichia coli. Amplified genes incorporated into the pRSFDuet-Arx vector using the Nde I and Kpn I/EcoR V restriction sites, plasmids pETDuet-Arx-ArR and one of the P450 expressing plasmids pRSFDuet-Arx-CYP transformed into Escherichia coli competent BL21(DE3) cells [Bell 2010]; expression of N-terminally His-tagged wild-type and mutant enzymes in Escherichia coli strain BL21(DE3) [Bell 2013]; exxpression of N-terminally His-tagged CYP101D2 in Escherichia coli strain BL21(DE3) [Yang 2011]
Purification in Novosphingobium aromaticivorans: recombinant N--terminally His-tagged wild-type and mutant enzymes from Escherichia coli strain BL21(DE3) [Bell 2013]; recombinant His-tagged CYP101D2 from Escherichia coli strain BL21(DE3) by nickel affinity chromatography, gel filtration, and anion exchange chromatography to over 95% purity [Yang 2011]
Names used in Novosphingobium aromaticivorans: CYP101B1 [Bell 2010]; CYP101C1 [Bell 2010]; CYP101D1 [Bell 2010, Yang 2011]; CYP101D2 [Bell 2010, Bell 2013, Yang 2011]; CYP111A2 [Bell 2010]

Protein in Pseudomonas sp.: soil isolate, strain C5 [Hedegaard 1965]
Natural substrates and products in Pseudomonas sp.: (+)-camphor + putidaredoxin + O2 -> (R)-exo-5-hydroxycamphor + oxidized putidaredoxin + H2O (product: i.e. (+)-exo-5-hydroxycamphor) [Hedegaard 1965]
Substrates and products in Pseudomonas sp.: 1,2-campholide + putidaredoxin + O2 -> 5-exo-hydroxy-1,2-campholide + oxidized putidaredoxin + H2O [Hedegaard 1965]
Cofactors in Pseudomonas sp.: FMN [Hedegaard 1965]; NADPH (requirement, instead of NADH, with campholide as substrate, Pseudomonas sp. C5) [Hedegaard 1965]
Activators (+) in Pseudomonas sp.: tetrahydrofuran (activation) [Hedegaard 1965]
Specific activity in Pseudomonas sp.: 0.016 µmol/min/mg [Hedegaard 1965]
Localisation in Pseudomonas sp.: cytoplasm (activity sediments after 14 h centrifugation of crude extract at 140000 * g, not after 2 h at 100000 * g, Pseudomonas sp. C5) [Hedegaard 1965]
Stability in Pseudomonas sp.: dialysis, loss of activity in crude extract of Pseudomonas sp. C5, restorable by NADPH-addition [Hedegaard 1965]
Storage in Pseudomonas sp.: 0-4°C, after 24-96 h, the resuspended pellet of 140000*g sedimentation of Pseudomonas sp. C5 loses hydroxylation capacity, restorable with NADPH and THF [Hedegaard 1965]

Protein in Pseudomonas putida ATCC 17453: studied in [Prasad 2011]
Natural substrates and products in Pseudomonas putida ATCC 17453: (+)-camphor + reduced putidaredoxin + O2 -> (+)-exo-5-hydroxycamphor + oxidized putidaredoxin + H2O [Prasad 2011]; (+)-camphor + reduced putidaredoxin + O2 -> borneol + oxidized putidaredoxin + H2O (under low oxygen conditions borneol is formed instead of 5-ketocamphor) [Prasad 2011]
Substrates and products in Pseudomonas putida ATCC 17453: (+)-camphor + reduced putidaredoxin + O2 -> borneol + oxidized putidaredoxin + H2O (the hydroxylation reaction proceeds via a catalytic cycle in which the reduction of dioxygen is coupled to the oxidation of the substrate. A key intermediate in the catalytic cycle is the iron-oxo species (Fe(IV)=O)) [Prasad 2011]; (+)-camphor + reduced putidaredoxin + O2 -> borneol + oxidized putidaredoxin + H2O (under low oxygen conditions) [Prasad 2011]; under conditions of low oxygen, Pseudomonas putida cells and the isolated P450cam reduce camphor to borneol, product analysis by GC-MS [Prasad 2011]

Protein in Pseudomonas putida ATCC 12633: camC (P00183) [Vandemeulebroucke 2015, Aldag 2009]
Natural substrates and products in Pseudomonas putida ATCC 12633: (+)-camphor + reduced putidaredoxin + O2 -> (+)-exo-5-hydroxycamphor + oxidized putidaredoxin + H2O [Vandemeulebroucke 2015, Aldag 2009]
Substrates and products in Pseudomonas putida ATCC 12633: (1R)-(+)-camphor + reduced putidaredoxin + O2 -> (+)-exo-5-hydroxycamphor + oxidized putidaredoxin + H2O [Vandemeulebroucke 2015]; putidaredoxin (Pdx) and putidaredoxin reductase (PdR) are expressed in Escherichia coli strain BL21 from a pMG211 plasmid as C-terminally His6-tagged proteins, and purified by nickel affinity chromatography and gel filtration [Vandemeulebroucke 2015]; (+)-camphor + reduced putidaredoxin + NADH + H+ + O2 -> (+)-exo-5-hydroxycamphor + oxidized putidaredoxin + NAD+ + H2O [Aldag 2009]; catalytic turnover in P450cam requires the enzymes putidaredoxin (Pdx) and putidaredoxin reductase (Pdr), which mediate electron transfer from NADH to heme, the process is tightly coupled to substrate hydroxylation [Aldag 2009]

Protein in Pseudomonas sp. TCU-HL1: studied in [Murarka 2020]
Substrates and products in Pseudomonas sp. TCU-HL1: (+)-camphor + reduced putidaredoxin + O2 -> (+)-exo-5-hydroxycamphor + oxidized putidaredoxin + H2O [Murarka 2020]
kcat in Pseudomonas sp. TCU-HL1: 10.4 s-1 for reduced putidaredoxin (redox partner is Pdxtcu, i.e native redox partner for isoform P450tcu, pH 7.4, 25°C) [Murarka 2020]; 12.6 s-1 for reduced putidaredoxin (redox partner is Pdx, i.e native redox partner for isoform P450cam, pH 7.4, 25°C) [Murarka 2020]
Function in Pseudomonas sp. TCU-HL1: metabolism (camphor binding results in a low-spin to high-spin spectral change. The high-spin transition in P450cam occurs immediately upon camphor addition but is very slow with a half-life of 25 min. Association of camphor shows a DELTAH of <0. The product molecule can occupy two different orientations) [Murarka 2020]
Names used in Pseudomonas sp. TCU-HL1: P450tcu [Murarka 2020]

Protein in Pseudomonas putida PpG1: studied in [Peterson 1972]; gene camC [Hoffmann 2011]
Natural substrates and products in Pseudomonas putida PpG1: (1R)-camphor + putidaredoxin + O2 -> 5-exo-(1R)-hydroxycamphor + oxidized putidaredoxin + H2O (putidaredoxin transfers electrons from NADH to P450cam in a coupled assay method) [Hoffmann 2011]
Substrates and products in Pseudomonas putida PpG1: (1R)-camphor + putidaredoxin + O2 -> 5-exo-(1R)-hydroxycamphor + oxidized putidaredoxin + H2O (putidaredoxin transfers electrons from NADH to P450cam) [Hoffmann 2011]; substrate specificities of wild-type and mutant enzymes, overview [Hoffmann 2011]

Substrates and products in Novosphingobium aromaticivorans ATCC 700278D-5: (+)-camphor + O2 + reduced putidaredoxin -> (+)-exo-5-hydroxycamphor + oxidized putidaredoxin + H2O (CYP101D1, CYP101D2) [Bell 2010]; 2-adamantanone + O2 + reduced putidaredoxin -> 5-hydroxy-2-adamantanone + oxidized putidaredoxin + H2O (CYP101D1 and CYP101D2) [Bell 2010]; beta-ionone + O2 + reduced putidaredoxin -> 4-hydroxy-beta-ionone + oxidized putidaredoxin + H2O (CYP101C1 and CYP101B1. CYP101C1 oxidizes beta-ionone to 4-hydroxy-beta-ionone (75%) with one other, unidentified product. This latter compound is the major product of beta-ionone oxidation by CYP101B1 (90%) where 4-hydroxy-beta-ionone is the minor product (10%)) [Bell 2010]; linalool + O2 + reduced putidaredoxin -> 8-hydroxy-linalool + oxidized putidaredoxin + H2O (CYP111A2 and CYP111A1) [Bell 2010]

Protein in Pseudomonas putida C1 / ATCC 17453: studied in [Hedegaard 1965, Tsai 1971, Katagiri 1968]
Natural substrates and products in Pseudomonas putida C1 / ATCC 17453: (+)-camphor + putidaredoxin + O2 -> (R)-exo-5-hydroxycamphor + oxidized putidaredoxin + H2O (product: i.e. (+)-exo-5-hydroxycamphor) [Hedegaard 1965]
Substrates and products in Pseudomonas putida C1 / ATCC 17453: 1,2-campholide + putidaredoxin + O2 -> 5-exo-hydroxy-1,2-campholide + oxidized putidaredoxin + H2O [Hedegaard 1965]

Protein in Novosphingobium aromaticivorans DSM 12444: Saro_1478 (Q2G8A2) [Yang 2011]
Natural substrates and products in Novosphingobium aromaticivorans DSM 12444: (+)-camphor + reduced ferredoxin + O2 -> (+)-exo-5-hydroxycamphor + oxidized ferredoxin + H2O [Yang 2011]
Substrates and products in Novosphingobium aromaticivorans DSM 12444: (+)-camphor + reduced ferredoxin + O2 -> (+)-exo-5-hydroxycamphor + oxidized ferredoxin + H2O (substrate of CYP101D1 and CYP101D2) [Yang 2011]

References:
[Hedegaard 1965] Hedegaard, J.; Gunsalus, I.C. Mixed function oxidation. IV. An induced methylene hydroxylase in camphor oxidation (1965), J. Biol. Chem., 240, 4038-4043.
[Tsai 1971] Tsai, R.L.; Gunsalus, I.C.; Dus, K. Composition and structure of camphor hydroxylase components and homology between putidaredoxin and adrenodoxin (1971), Biochem. Biophys. Res. Commun., 45, 1300-1306.
[Katagiri 1968] Katagiri, M.; Ganguli, B.N.; Gunsalus, I.C. Reduction of palmitoyl dihydroxyacetone phosphate by mitochondria (1968), J. Biol. Chem., 243, 3542-3555.
[Peterson 1972] Peterson, J.A.; Ishimura, Y.; Griffith, B.W. Pseudomonas putida cytochrome P-450: characterization of an oxygenated form of the hemoprotein (1972), Arch. Biochem. Biophys., 149, 197-208.
[Bell 2010] Bell, S.G.; Dale, A.; Rees, N.H.; Wong, L.L. A cytochrome P450 class I electron transfer system from Novosphingobium aromaticivorans (2010), Appl. Microbiol. Biotechnol., 86, 163-175.
[Hoffmann 2011] Hoffmann, G.; Boensch, K.; Greiner-Stoeffele, T.; Ballschmiter, M. Changing the substrate specificity of P450cam towards diphenylmethane by semi-rational enzyme engineering (2011), Protein Eng. Des. Sel., 24, 439-446.
[Bell 2013] Bell, S.G.; Yang, W.; Dale, A.; Zhou, W.; Wong, L.L. Improving the affinity and activity of CYP101D2 for hydrophobic substrates (2013), Appl. Microbiol. Biotechnol., 97, 3979-3990.
[Yang 2011] Yang, W.; Bell, S.; Wang, H.; Zhou, W.; Bartlam, M.; Wong, L.; Rao, Z. The structure of CYP101D2 unveils a potential path for substrate entry into the active site (2011), Biochem. J., 433, 85-93.
[Prasad 2011] Prasad, B.; Rojubally, A.; Plettner, E. Identification of camphor oxidation and reduction products in Pseudomonas putida: new activity of the cytochrome P450cam system (2011), J. Chem. Ecol., 37, 657-667.
[Vandemeulebroucke 2015] Vandemeulebroucke, A.; Aldag, C.; Stiebritz, M.; Reiher, M.; Hilvert, D. Kinetic consequences of introducing a proximal selenocysteine ligand into cytochrome P450cam (2015), Biochemistry, 54, 6692-6703 .
[Aldag 2009] Aldag, C.; Gromov, I.A.; Garcia-Rubio, I.; von Koenig, K.; Schlichting, I.; Jaun, B.; Hilvert, D. Probing the role of the proximal heme ligand in cytochrome P450cam by recombinant incorporation of selenocysteine (2009), Proc. Natl. Acad. Sci. USA, 106, 5481-5486 .
[Murarka 2020] Murarka, V.C.; Batabyal, D.; Amaya, J.A.; Sevrioukova, I.F.; Poulos, T.L. Unexpected differences between two closely related bacterial P450 camphor monooxygenases (2020), Biochemistry, 59, 2743-2750 .